Estradiol-17alpha
KEGG compound C02537
Also called: 17alpha-Estradiol

Properties
  Formula: C18H24O2
  Exact mass: 272.1776
  Mol weight: 272.38

Reactions
  Estradiol-17alpha + NAD+ <=> Estrone + NADH + H+ (R02347, EC 1.1.1.148)
  Estradiol-17alpha + NADP+ <=> Estrone + NADPH + H+ (R02349, EC 1.1.1.148)

Pathways
  Steroid hormone biosynthesis (map00140)

Classification
  Compounds with biological roles > Steroids > 18-Carbon atoms > Estrane derivatives
  Lipids > ST  Sterol lipids > ST02 Steroids > ST0201 C18 steroids (estrogens) and derivatives

Comment
  Same as: D07121

Cross-references
  CAS: 57-91-0
  PubChem: 5544
  ChEBI: 17160
  LIPIDMAPS: LMST02010029
  J-GLOBAL: J4.586A
